MNXR105974: Amino Acid-Polyamine-Organocation (APC)

Reaction: L-leucine (MNXM1106761) [side 1] + L-citrulline (MNXM732471) [side 2] = L-leucine (MNXM1106761) [side 2] + L-citrulline (MNXM732471) [side 1]
Mass and charge balanced. Transport between compartments.
Compounds:
- L-leucine (MNXM1106761; chebi:57427), C6H13NO2, charge 0, SMILES CC(C)C[C@H]([NH3+])C(=O)[O-]
- L-citrulline (MNXM732471; chebi:57743), C6H13N3O3, charge 0, SMILES NC(=O)NCCC[C@H]([NH3+])C(=O)[O-]
EC numbers: 2.A.3.8.15

The same reaction in each source database:
- BiGG r2065 (Amino Acid-Polyamine-Organocation (APC)): L-Citrulline [cytosol] + L-Leucine [extracellular] = L-Leucine [cytosol] + L-Citrulline [extracellular]
